(Gal)1 (Xyl)1
KEGG glycan G09899

Properties:
- Mass: 312.3
- Composition: (Gal)1 (Xyl)1
